Inhibition of neurotransmitter vesicle release
Key event 1430, AOP-Wiki

Level of organisation: Cellular
Upstream events: Inhibition of N-type Ca ion channels
Downstream events: Analgesia; Anti-depressant Activity

Part of:
- Mu Opioid Receptor Agonism leading to Analgesia via Ca Channel Inhibition (AOP 234, as key event)
- Serotonin 1A Receptor Agonism leading to Anti-depressant Activity via Ca Channel Inhibition (AOP 236, as key event)